Sdpr, serum deprivation response (Rattus norvegicus)

Lipid-related gene in the LIPID MAPS Proteome Database (LMP013402). Gene ID 316384. UniProt Q66H98.

Alternate names: serum deprivation-response protein; cavin-2; phosphatidylserine-binding protein; sdpr {ECO:0000312 EMBL:AAH81956.1}; serum deprivation response protein;
Map Location: 9q22
Function: May play a role in targeting PRKCA to caveolae
Ptm: Phosphorylated on Ser residues
Ptm: The N-terminus is blocked
Similarity: Belongs to the PTRF/SDPR family
Subcellular Location: Cytoplasm, cytosol . Membrane, caveola . Note=Colocalizes with CAV1 to caveolae.
Subunit: Interacts with MURC; this augments the transactivation of NPPA by MURC (By similarity). Binds to PRKCA in the presence of phosphatidylserine
GO function: phosphatidylserine binding (ISS)
GO component: cytosol (ISS); membrane (IEA)
Domains: Cavin family